Chowell2022 - Random Forest model to predict efficacy of immune checkpoint blockade across multiple cancer patient cohorts (BioModels MODEL2304250001)

This is a Random Forest algorithm-based machine learning model called RF16, which incorporates a total of 16 genomic, molecular, demographic, and clinical features to predict the immunotherapy response for a patient. The model assigns a value of 0 for NonResponder and 1 for Responder. Please be aware that the column names in the GitHub code and the downloaded dataset from the publication may vary. Users are advised to make minor adjustments to either the code or the dataset to ensure compatibility. The curated version of the model has modified the column names in the training code to align with the dataset.
GitHub repository: https://github.com/CCF-ChanLab/MSK-IMPACT-IO
Publication: Improved prediction of immune checkpoint blockade efficacy across multiple cancer types. | Chowell D, Yoo SK, Valero C, Pastore A, Krishna C, Lee M, Hoen D, Shi H, Kelly DW, Patel N, Makarov V, Ma X, Vuong L, Sabio EY, Weiss K, Kuo F, Lenz TL, Samstein RM, Riaz N, Adusumilli PS, Balachandran VP, Plitas G, Ari Hakimi A, Abdel-Wahab O, Shoushtari AN, Postow MA, Motzer RJ, Ladanyi M, Zehir A, Berger MF, Gönen M, Morris LGT, Weinhold N, Chan TA | Nature biotechnology , 4/ 2022 , Volume 40 , Issue 4 , pages: 499-506 , PubMed ID: 34725502 | Human Oncology and Pathogenesis Program, Memorial Sloan Kettering Cancer Center, New York, NY, USA. | Only a fraction of patients with cancer respond to immune checkpoint blockade (ICB) treatment, but current decision-making procedures have limited accuracy. In this study, we developed a machine learning model to predict ICB response by integrating genomic, molecular, demographic and clinical data from a comprehensively curated cohort (MSK-IMPACT) with 1,479 patients treated with ICB across 16 different cancer types. In a retrospective analysis, the model achieved high sensitivity and specificity in predicting clinical response to immunotherapy and predicted both overall survival and progression-free survival in the test data across different cancer types. Our model significantly outperformed predictions based on tumor mutational burden, which was recently approved by the U.S. Food and Drug Administration for this purpose. Additionally, the model provides quantitative assessments of the model features that are most salient for the predictions. We anticipate that this approach will substantially improve clinical decision-making in immunotherapy and inform future interventions.

Format: Open Neural Network Exchange

Annotations: is (2 statements); isDescribedBy (3 statements); hasTaxon (1 statement); hasProperty (34 statements); occursIn (20 statements); hasInput (4 statements); hasOutput (1 statement); hasDataset (1 statement); isDescribedBy (3 statements); hasTaxon (1 statement); hasProperty (34 statements); NCI Thesaurus OBO Edition; Hemoglobin; NCI Thesaurus OBO Edition Heterozygosity; Experimental Factor Ontology (EFO) tumor stage; STATO: the statistical methods ontology random forest procedure; NCI Thesaurus OBO Edition Neutrophil to Lymphocyte Ratio Measurement (NLR); NCI Thesaurus OBO Edition Heterozygosity; Experimental Factor Ontology (EFO) tumor stage; STATO: the statistical methods ontology random forest procedure; NCI Thesaurus OBO Edition Neutrophil to Lymphocyte Ratio Measurement (NLR); GitHub repository; Scikit-Learn; OBI: Ontology for Biomedical Investigations supervised machine learning; NCI Thesaurus OBO Edition Overall Survival; NCI Thesaurus OBO Edition Receiver Operator Characteristics; NCI Thesaurus OBO Edition Immune Checkpoint Inhibitor; OBI: Ontology for Biomedical Investigations supervised machine learning; NCI Thesaurus OBO Edition Overall Survival; NCI Thesaurus OBO Edition Receiver Operator Characteristics; NCI Thesaurus OBO Edition Immune Checkpoint Inhibitor; OGG: Ontology of Genes and Genomes; CTLA4 (cytotoxic T-lymphocyte-associated protein 4); NCI Thesaurus OBO Edition Immunotherapy; NCI Thesaurus OBO Edition Tumor Mutation Burden (TMB); NCI Thesaurus OBO Edition Pembrolizumab; OBCS: Ontology of Biological and Clinical Statistics specificity; NCI Thesaurus OBO Edition Immunotherapy; NCI Thesaurus OBO Edition Tumor Mutation Burden (TMB); NCI Thesaurus OBO Edition Pembrolizumab; OBCS: Ontology of Biological and Clinical Statistics specificity; OBCS: Ontology of Biological and Clinical Statistics; sensitivity; NCI Thesaurus OBO Edition Nivolumab; Software Ontology (SWO) Python; NCI Thesaurus OBO Edition Genome; NCI Thesaurus OBO Edition Atezolizumab; NCI Thesaurus OBO Edition Nivolumab; Software Ontology (SWO) Python; NCI Thesaurus OBO Edition Genome; NCI Thesaurus OBO Edition Atezolizumab; Experimental Factor Ontology (EFO); programmed death-ligand 1 measurement (PDL1); NCI Thesaurus OBO Edition Microsatellite Instability (MSI); NCI Thesaurus OBO Edition PD-1 Ligand Inhibitor; Experimental Factor Ontology (EFO) progression free survival; STATO: the statistical methods ontology precision; NCI Thesaurus OBO Edition Microsatellite Instability (MSI); NCI Thesaurus OBO Edition PD-1 Ligand Inhibitor; Experimental Factor Ontology (EFO) progression free survival; STATO: the statistical methods ontology precision; OBI: Ontology for Biomedical Investigations; machine learning; NCI Thesaurus OBO Edition Checkpoint Blockade Immunotherapy; DICOM Controlled Terminology Response Evaluation Criteria In Solid Tumors (RECIST); NCI Thesaurus OBO Edition Chemotherapy; NCI Thesaurus OBO Edition Albumin; NCI Thesaurus OBO Edition Checkpoint Blockade Immunotherapy; DICOM Controlled Terminology Response Evaluation Criteria In Solid Tumors (RECIST); NCI Thesaurus OBO Edition Chemotherapy; NCI Thesaurus OBO Edition Albumin; NCI Thesaurus OBO Edition; Platelet; CLO: Cell Line Ontology PDL-1 Cell; NCI Thesaurus OBO Edition Cancer Immunotherapy; Experimental Factor Ontology (EFO) body mass index (BMI); CLO: Cell Line Ontology PDL-1 Cell; NCI Thesaurus OBO Edition Cancer Immunotherapy; Experimental Factor Ontology (EFO) body mass index (BMI); occursIn (20 statements); BTO (BRENDA Tissue Ontology); breast cancer cell; BTO (BRENDA Tissue Ontology) hepatobiliary carcinoma cell; BTO (BRENDA Tissue Ontology) uterine endometrial cancer cell; BTO (BRENDA Tissue Ontology) Renal Cancer Cell Line; BTO (BRENDA Tissue Ontology) pancreatic cancer cell; BTO (BRENDA Tissue Ontology) hepatobiliary carcinoma cell; BTO (BRENDA Tissue Ontology) uterine endometrial cancer cell; BTO (BRENDA Tissue Ontology) Renal Cancer Cell Line; BTO (BRENDA Tissue Ontology) pancreatic cancer cell; BTO (BRENDA Tissue Ontology); Kidney Cancer Cell; BTO (BRENDA Tissue Ontology) esophageal cancer cell; BTO (BRENDA Tissue Ontology) colorectal cancer cell; BTO (BRENDA Tissue Ontology) Skin Cancer Cell; BTO (BRENDA Tissue Ontology) Bladder; BTO (BRENDA Tissue Ontology) esophageal cancer cell; BTO (BRENDA Tissue Ontology) colorectal cancer cell; BTO (BRENDA Tissue Ontology) Skin Cancer Cell; BTO (BRENDA Tissue Ontology) Bladder; BTO (BRENDA Tissue Ontology); ovary cancer cell; BTO (BRENDA Tissue Ontology) gastric cancer cell; BTO (BRENDA Tissue Ontology) breast cancer cell line; BTO (BRENDA Tissue Ontology) NSCLC Cell; BTO (BRENDA Tissue Ontology) mesothelioma cell; BTO (BRENDA Tissue Ontology) gastric cancer cell; BTO (BRENDA Tissue Ontology) breast cancer cell line; BTO (BRENDA Tissue Ontology) NSCLC Cell; BTO (BRENDA Tissue Ontology) mesothelioma cell; BTO (BRENDA Tissue Ontology); small cell lung cancer cell; BTO (BRENDA Tissue Ontology) head and neck cancer cell; BTO (BRENDA Tissue Ontology) ovary cancer cell line; BTO (BRENDA Tissue Ontology) Sarcoma Cell; BTO (BRENDA Tissue Ontology) Melanoma Cell; BTO (BRENDA Tissue Ontology) head and neck cancer cell; BTO (BRENDA Tissue Ontology) ovary cancer cell line; BTO (BRENDA Tissue Ontology) Sarcoma Cell; BTO (BRENDA Tissue Ontology) Melanoma Cell; hasInput (4 statements); NCI Thesaurus OBO Edition; Demographic Data; ERO: eagle-i resource ontology molecular data; Experimental Factor Ontology (EFO) clinical data; Experimental Factor Ontology (EFO) genomic data; ERO: eagle-i resource ontology molecular data; Experimental Factor Ontology (EFO) clinical data; Experimental Factor Ontology (EFO) genomic data; hasOutput (1 statement); Experimental Factor Ontology (EFO); Prediction of Immune Checkpoint Blockade (ICB) response for a patient.; hasDataset (1 statement)